A KEGG ortholog group

Name of this ortholog: Steigviridae aspartyl protease
KEGG ortholog K27852
